Regulator: brimonidine
Type: chemical
Organism: Homo sapiens
Identifier: CHEBI:3175

Targets:
1. brimonidine (chemical) up-regulates the activity of ADRA2A by chemical activation. PMID 9605427
2. brimonidine (chemical) up-regulates the activity of ADRA2B by chemical activation. PMID 9605427
3. brimonidine (chemical) up-regulates the activity of ADRA2C by chemical activation. PMID 9605427